# Idremcinal (USAN/INN)
KEGG drug D04497

Properties:
  Formula: C39H69NO12
  Exact mass: 743.4820
  Mol weight: 743.96

Efficacy:
  Prokinetic, Motilin receptor agonist

Targets:
  MLNR

Pathways of the targets:
  Neuroactive ligand-receptor interaction (hsa04080)

Classification:
  Target-based classification of drugs > G Protein-coupled receptors > Rhodopsin family > Motilin > MLNR

Comment:
  Erythromycin derivative

Cross-references:
  CAS: 110480-13-2
  PubChem: 47206345
  LigandBox: D04497
  NIKKAJI: J247.159K
